beta-Ureidopropionase Deficiency (SMP0000172, PW000187)

Organism: Homo sapiens
Category: Metabolite Pathway / Disease

Summary
Beta-ureidopropionase deficiency (Beta Alanine-Synthase Deficiency, UPB1, BUP1) is an autosomal recessive disease caused by mutations in the UPB1 gene which codes for beta-ureidopropionase. A deficiency in this enzyme results in accumulation of N-carbamyl-beta-amino acids. Symptoms include hypotonia, dystonic movements, scoliosis, microcephaly, and severe developmental delay.

Proteins
Dihydroorotate dehydrogenase (quinone), mitochondrial (DHODH, Q02127); Ribonucleoside-diphosphate reductase subunit M2 (RRM2, P31350); Nucleoside diphosphate kinase 6 (NME6, O75414); GTP:AMP phosphotransferase, mitochondrial (AK3, Q9UIJ7); Beta-ureidopropionase (UPB1, Q9UBR1); Dihydropyrimidinase (DPYS, Q14117); UMP-CMP kinase 2, mitochondrial (CMPK2, Q5EBM0); Uridine-cytidine kinase-like 1 (UCKL1, Q9NWZ5); Ribonucleoside-diphosphate reductase subunit M2 B (RRM2B, Q7LG56); CAD protein (CAD, P27708); Cytosolic purine 5'-nucleotidase (NT5C2, P49902); Thymidine kinase, cytosolic (TK1, P04183); Thymidine phosphorylase (TYMP, P19971); Soluble calcium-activated nucleotidase 1 (CANT1, Q8WVQ1); Deoxycytidylate deaminase (DCTD, P32321); Deoxyuridine 5'-triphosphate nucleotidohydrolase, mitochondrial (DUT, P33316); Inosine triphosphate pyrophosphatase (ITPA, Q9BY32); Thioredoxin; Thioredoxin disulfide; Dihydropyrimidine dehydrogenase [NADP(+)] (DPYD, Q12882); CTP synthase 1 (CTPS1, P17812); Guanine deaminase (GDA, Q9Y2T3); Thymidylate synthase (TYMS, P04818); Cytidine deaminase (CDA, P32320); Uridine monophosphate synthetase isoform A; Uridine phosphorylase 2 (UPP2, O95045)

Metabolites
3'-AMP; 3-Aminoisobutanoic acid; 5,10-Methylene-THF; 5-Thymidylic acid; Adenosine diphosphate; Adenosine triphosphate; Ammonia; CDP; Carbamoyl phosphate; Carbon dioxide; Cytidine; Cytidine monophosphate; Cytidine triphosphate; Deoxycytidine; Deoxyribose 1-phosphate; Deoxyuridine; Deoxyuridine triphosphate; Dihydrofolic acid; Dihydrothymine; Dihydrouracil; Hydrogen carbonate; L-Dihydroorotic acid; L-Glutamine; NADP; NADPH; Orotic acid; Orotidylic acid; Phosphate; Phosphoribosyl pyrophosphate; Phosphoric acid; Pyrophosphate; Quinone; Ribose 1-phosphate; Thymidine; Thymidine 5'-triphosphate; Thymine; Uracil; Ureidoisobutyric acid; Ureidopropionic acid; Ureidosuccinic acid; Uridine; Uridine 5'-diphosphate; Uridine 5'-monophosphate; Uridine triphosphate; Water; dCDP; dCMP; dCTP; dTDP; dUDP; dUMP; quinol; thioredoxin; thioredoxin disulfide; β-Alanine

Reactions and transport
1. Uridine 5'-diphosphate + Water => Phosphate + Uridine 5'-monophosphate; catalyst: Soluble calcium-activated nucleotidase 1 (CANT1); EC 3.6.1.6; in Cytosol
2. Adenosine triphosphate + Uridine 5'-monophosphate => Adenosine diphosphate + Uridine 5'-diphosphate; catalyst: UMP-CMP kinase 2, mitochondrial (CMPK2); in Cytosol
3. Uridine 5'-monophosphate + Water => Phosphate + Uridine; catalyst: Cytosolic purine 5'-nucleotidase (NT5C2); EC 3.1.3.5; in Cytosol
4. Phosphate + Uridine => Uracil + Ribose 1-phosphate; catalyst: Uridine phosphorylase 2 (UPP2); EC 2.4.2.3; in Cytosol
5. Uracil + NADP => Dihydrouracil + NADPH; catalyst: Dihydropyrimidine dehydrogenase [NADP(+)] (DPYD); EC 1.3.1.2; in Cytosol
6. Dihydrouracil + Water => Ureidopropionic acid; catalyst: Dihydropyrimidinase (DPYS); EC 3.5.2.2; in Cytosol
7. Ureidopropionic acid + Water => Ammonia + β-Alanine + Carbon dioxide; catalyst: Beta-ureidopropionase (UPB1); EC 3.5.1.6; in Cytosol
8. Adenosine triphosphate + Uridine => Adenosine diphosphate + Uridine 5'-monophosphate; catalyst: Uridine-cytidine kinase-like 1 (UCKL1); EC 2.7.1.48; in Cytosol
9. Adenosine diphosphate + Uridine 5'-diphosphate => Uridine triphosphate + 3'-AMP; catalyst: GTP:AMP phosphotransferase, mitochondrial (AK3); EC 2.7.4.10; in Cytosol
10. Adenosine diphosphate + Uridine triphosphate <=> Adenosine triphosphate + Uridine 5'-diphosphate; catalyst: Nucleoside diphosphate kinase 6 (NME6); EC 2.7.4.6; in Cytosol
11. Adenosine triphosphate + Uridine triphosphate => Phosphate + Adenosine diphosphate + dCTP + Cytidine triphosphate; catalyst: CTP synthase 1 (CTPS1); EC 6.3.4.2; in Cytosol
12. Uridine triphosphate + Water => Pyrophosphate + Uridine 5'-monophosphate; catalyst: Inosine triphosphate pyrophosphatase (ITPA); EC 3.6.1.19; in Cytosol
13. Uridine triphosphate + Water => Phosphoric acid + Uridine 5'-diphosphate; catalyst: Soluble calcium-activated nucleotidase 1 (CANT1); EC 3.6.1.6; in Cytosol
14. L-Glutamine + 2 Adenosine triphosphate + Hydrogen carbonate + Water => Carbamoyl phosphate + Phosphate + 2 Adenosine diphosphate; catalyst: CAD protein (CAD); in Cytosol
15. Carbamoyl phosphate => Ureidosuccinic acid; catalyst: CAD protein (CAD); in Cytosol
16. Ureidosuccinic acid => L-Dihydroorotic acid; catalyst: CAD protein (CAD); in Cytosol
17. Quinone + L-Dihydroorotic acid => quinol + Orotic acid; catalyst: Dihydroorotate dehydrogenase (quinone), mitochondrial (DHODH); EC 1.3.5.2; in Cytosol
18. Phosphoribosyl pyrophosphate + Orotic acid <=> Orotidylic acid; catalyst: Uridine monophosphate synthetase isoform A; in Cytosol
19. Orotidylic acid => Uridine 5'-monophosphate; catalyst: Uridine monophosphate synthetase isoform A; in Cytosol
20. Cytidine monophosphate + Water => Phosphoric acid + Cytidine; catalyst: Cytosolic purine 5'-nucleotidase (NT5C2); EC 3.1.3.5; in Cytosol
21. Cytidine + Water => Ammonia + Uridine; catalyst: Guanine deaminase (GDA); EC 3.5.4.3; in Cytosol
22. Adenosine diphosphate + Cytidine triphosphate <=> Adenosine triphosphate + CDP; catalyst: Nucleoside diphosphate kinase 6 (NME6); EC 2.7.4.6; in Cytosol
23. thioredoxin disulfide + CDP + Water => dCDP + thioredoxin; catalyst: Ribonucleoside-diphosphate reductase large subunit (RRM2, RRM2B); EC 1.17.4.1; in Cytosol
24. Adenosine triphosphate + dCDP => dCTP + Adenosine diphosphate; catalyst: Nucleoside diphosphate kinase 6 (NME6); EC 2.7.4.6; in Cytosol
25. Adenosine diphosphate + CDP <=> Adenosine triphosphate + Cytidine monophosphate; catalyst: UMP-CMP kinase 2, mitochondrial (CMPK2); in Cytosol
26. CDP + Water => Phosphate + Cytidine monophosphate; catalyst: Soluble calcium-activated nucleotidase 1 (CANT1); EC 3.6.1.6; in Cytosol
27. Cytidine triphosphate + Water => Phosphate + CDP; catalyst: Soluble calcium-activated nucleotidase 1 (CANT1); EC 3.6.1.6; in Cytosol
28. Uridine 5'-diphosphate + Thioredoxin disulfide + Water => dUDP + Thioredoxin; catalyst: Ribonucleoside-diphosphate reductase large subunit (RRM2, RRM2B); EC 1.17.4.1; in Cytosol
29. Deoxyuridine triphosphate + Water => Phosphate + dUMP; catalyst: Deoxyuridine 5'-triphosphate nucleotidohydrolase, mitochondrial (DUT); EC 3.6.1.23; in Cytosol
30. Adenosine triphosphate + dUMP <=> Adenosine diphosphate + dUDP; catalyst: Thymidylate synthase (TYMS); EC 2.1.1.45; in Cytosol
31. 5,10-Methylene-THF + dUMP => 5-Thymidylic acid + Dihydrofolic acid; catalyst: Thymidylate synthase (TYMS); EC 2.1.1.45; in Cytosol
32. 5-Thymidylic acid + Water => Phosphate + Thymidine; catalyst: Cytosolic purine 5'-nucleotidase (NT5C2); EC 3.1.3.5; in Cytosol
33. Phosphate + Thymidine => Deoxyribose 1-phosphate + Thymine; catalyst: Thymidine phosphorylase (TYMP); EC 2.4.2.4; in Cytosol
34. Thymine + NADP => Dihydrothymine + NADPH; catalyst: Dihydropyrimidine dehydrogenase [NADP(+)] (DPYD); EC 1.3.1.2; in Cytosol
35. Dihydrothymine + Water => Ureidoisobutyric acid; catalyst: Dihydropyrimidinase (DPYS); EC 3.5.2.2; in Cytosol
36. Ureidoisobutyric acid + Water => Ureidoisobutyric acid + Ammonia + Carbon dioxide; catalyst: Beta-ureidopropionase (UPB1); EC 3.5.1.6; in Cytosol
37. Ureidoisobutyric acid + Water => Ammonia + 3-Aminoisobutanoic acid + Carbon dioxide; catalyst: Beta-ureidopropionase (UPB1); EC 3.5.1.6; in Cytosol
38. Adenosine triphosphate + Thymidine => 5-Thymidylic acid + Adenosine diphosphate; catalyst: Thymidine kinase, cytosolic (TK1); EC 2.7.1.21; in Cytosol
39. 5-Thymidylic acid + Adenosine triphosphate <=> Adenosine diphosphate + dTDP; catalyst: Thymidylate synthase (TYMS); EC 2.1.1.45; in Cytosol
40. dTDP + Water => Phosphate + 5-Thymidylic acid; catalyst: Soluble calcium-activated nucleotidase 1 (CANT1); EC 3.6.1.6; in Cytosol
41. Adenosine triphosphate + dTDP <=> Thymidine 5'-triphosphate + Adenosine diphosphate; catalyst: Nucleoside diphosphate kinase 6 (NME6); EC 2.7.4.6; in Cytosol
42. Thymidine 5'-triphosphate + Water => Phosphate + dTDP; catalyst: Soluble calcium-activated nucleotidase 1 (CANT1); EC 3.6.1.6; in Cytosol
43. Adenosine diphosphate + Deoxyuridine triphosphate => Adenosine triphosphate + dUDP; catalyst: Nucleoside diphosphate kinase 6 (NME6); EC 2.7.4.6; in Cytosol
44. Deoxycytidine + Water => Ammonia + Deoxyuridine; catalyst: Cytidine deaminase (CDA); EC 3.5.4.5; in Cytosol
45. Phosphate + Deoxyuridine => Deoxyribose 1-phosphate + Uracil; catalyst: Thymidine phosphorylase (TYMP); EC 2.4.2.4; in Cytosol
46. Adenosine triphosphate + Deoxyuridine => Adenosine diphosphate + dUMP; catalyst: Thymidine kinase, cytosolic (TK1); EC 2.7.1.21; in Cytosol
47. dCMP + Water => Phosphate + Deoxycytidine; catalyst: Cytosolic purine 5'-nucleotidase (NT5C2); EC 3.1.3.5; in Cytosol
48. Adenosine triphosphate + Deoxycytidine => Adenosine diphosphate + dCMP; catalyst: Uridine-cytidine kinase-like 1 (UCKL1); EC 2.7.1.48; in Cytosol
49. Adenosine triphosphate + dCMP => Adenosine diphosphate + dCDP; catalyst: UMP-CMP kinase 2, mitochondrial (CMPK2); in Cytosol
50. dCMP + Water => Ammonia + dUMP; catalyst: Deoxycytidylate deaminase (DCTD); EC 3.5.4.12; in Cytosol

Linked pathways
DNA reaction via Cytidine triphosphate, Uridine 5'-diphosphate, Uridine triphosphate, CDP; RNA reaction via Thymidine 5'-triphosphate, dCTP; Glutamate Metabolism (SMP0000072) via L-Glutamine; Valine, Leucine, and Isoleucine Degradation (SMP0000032) via 3-Aminoisobutanoic acid; Pentose Phosphate Pathway (SMP0000031) via Phosphoribosyl pyrophosphate; Alanine Metabolism (SMP0000055) via β-Alanine; Urea Cycle (SMP0000059) via Carbamoyl phosphate

References
PMID 17065070, PMID 15385443, PMID 1979741, PMID 15890648, PMID 8619816, PMID 16480261, PMID 1446837, PMID 7487077, PMID 22539336, PMID 28742282, PMID 21654728, PMID 17999954